Trp-Lys-Tyr-Met-Val-Met
Homo sapiens, Comparative Toxicogenomics Database, MeSH C113617

Trp-Lys-Tyr-Met-Val-Met results in increased phosphorylation of protein:
- AKT1, MAPK1, MAPK3, SRC (PMID 34144024)

Interactions in context:
- tryptophyl-arginyl-tryptophyl-tryptophyl-tryptophyl-tryptophanamide inhibits the reaction [Trp-Lys-Tyr-Met-Val-Met results in increased phosphorylation of AKT1 protein] (PMID 34144024)
- Wortmannin inhibits the reaction [Trp-Lys-Tyr-Met-Val-Met results in increased phosphorylation of AKT1 protein] (PMID 34144024)
- Endocannabinoids inhibits the reaction [Trp-Lys-Tyr-Met-Val-Met binds to and results in increased activity of FPR1 protein] (PMID 30102254)
- Trp-Lys-Tyr-Met-Val-Met binds to and results in increased activity of FPR1 protein (PMID 30102254)
- 2-(2-amino-3-methoxyphenyl)-4H-1-benzopyran-4-one inhibits the reaction [Trp-Lys-Tyr-Met-Val-Met results in increased phosphorylation of MAPK1 protein] (PMID 34144024)
- tryptophyl-arginyl-tryptophyl-tryptophyl-tryptophyl-tryptophanamide inhibits the reaction [Trp-Lys-Tyr-Met-Val-Met results in increased phosphorylation of MAPK1 protein] (PMID 34144024)
- 2-(2-amino-3-methoxyphenyl)-4H-1-benzopyran-4-one inhibits the reaction [Trp-Lys-Tyr-Met-Val-Met results in increased phosphorylation of MAPK3 protein] (PMID 34144024)
- tryptophyl-arginyl-tryptophyl-tryptophyl-tryptophyl-tryptophanamide inhibits the reaction [Trp-Lys-Tyr-Met-Val-Met results in increased phosphorylation of MAPK3 protein] (PMID 34144024)
- AG 1879 inhibits the reaction [Trp-Lys-Tyr-Met-Val-Met results in increased phosphorylation of SRC protein] (PMID 34144024)
- tryptophyl-arginyl-tryptophyl-tryptophyl-tryptophyl-tryptophanamide inhibits the reaction [Trp-Lys-Tyr-Met-Val-Met results in increased phosphorylation of SRC protein] (PMID 34144024)

Effects on cell and tissue processes:
- Trp-Lys-Tyr-Met-Val-Met affects cellular calcium ion homeostasis, in Neutrophils, Intracellular Space (PMID 34144024)
- Trp-Lys-Tyr-Met-Val-Met results in increased superoxide anion generation, in Neutrophils (PMID 34144024)
- [Trp-Lys-Tyr-Met-Val-Met results in increased superoxide anion generation] which results in increased abundance of Superoxides, in Neutrophils (PMID 34144024)
